SGK1 (Homo sapiens): relations recorded in PhosphoSitePlus

SGK1 changes the state of NDRG1 [PMID 15302935, 15461589, 16964243, 17220478, 18491316, 18669648 and 66 more].
SGK1 controls phosphorylation of APBB1 [PMID 26188042]; CARHSP1 [PMID 15302935, 15910284, 16083285, 16674116, 16964243, 18088087 and 46 more]; CDKN1B [PMID 12042314, 12244301, 12244302, 12244303, 14504289, 15057270 and 30 more]; CREB1 [PMID 2052361, 2573431, 7551568, 7608156, 7798217, 7876182 and 131 more]; FBXW7 [PMID 21147854, 21620836]; FOXO3 [PMID 10102273, 11154281, 26376801]; GSK3B [PMID 7980435, 8985174, 9722592, 10716737, 10995469, 11035810 and 424 more]; HTT [PMID 12062094, 14725621, 15843398, 16452687, 16782707, 16964243 and 28 more]; IKBKB [PMID 9346484, 10022904, 10195894, 10823818, 11325957, 11460167 and 43 more]; KMT2D [PMID 30943409]; MAP2K4 [PMID 11707464, 15911620, 16000309, 17276500, 19369195, 21983960 and 7 more]; MAPK1 [PMID 19447520]; MAPT [PMID 9614189, 9832145, 10090741, 11104762, 11520988, 12387894 and 42 more]; MDM2 [PMID 11504915, 11715018, 11850850, 11960368, 11983168, 15001356 and 54 more]; MKNK1 [PMID 27413184, 28545025]; NCSTN [PMID 22590650]; NDRG1 [PMID 15302935, 15461589, 16964243, 17220478, 18491316, 18669648 and 65 more]; NDRG2 [PMID 15461589, 18077418, 18510355, 18669648, 19413330, 19562805 and 32 more]; NEDD4L [PMID 11742982, 15140763, 15328345, 15677482, 16716084, 17715136 and 47 more]; NFKBIA [PMID 7479976, 7739562, 7796813, 7878466, 8550590, 8649784 and 109 more]; PIKFYVE [PMID 18669648, 19232516, 21983960, 23188060, 23757022, 25159151 and 1 more]; RICTOR [PMID 19720745, 19935711, 19995915, 20501647, 20736484, 20832730 and 11 more]; SLC2A4 [PMID 17382906]; TBC1D4 [PMID 11994271, 12637568, 16083285, 16880201, 16964243, 17130464 and 71 more]; TSC2 [PMID 12150915, 12271141, 12438239, 12582162, 15342917, 15647351 and 72 more].
SGK1 controls phosphorylation of WNK1 [PMID 14611643, 16081417, 20068231, 20736484, 22119528, 23882029 and 4 more]; WNK4 [PMID 19651622, 19706464, 23054253, 23186163, 23312004, 23673010 and 2 more]; ZBTB33 [PMID 35851744].
SGK1 has its phosphorylation controlled by MAPK7 [PMID 11254654, 15917303, 18691976, 19369195, 25825522, 34655447 and 1 more]; MTOR [PMID 9764820, 10191262, 11096081, 11832334, 11956329, 12023960 and 18 more]; NEK6 [PMID 9764820, 10191262, 11096081, 11832334, 11956329, 12023960 and 17 more]; PDPK1 [PMID 9764820, 10191262, 10357815, 11096081, 11500365, 11956329 and 9 more]; PIK3C2A [PMID 9764820, 10191262, 11096081, 11956329, 15917303, 18024423 and 6 more]; PRKACA [PMID 11096081, 11956329].